RNF31: innate immunity interactions
Curated in InnateDB. Organism: Homo sapiens.

RNF31 (HOIP) physically associates with CYLD (physical association). coimmunoprecipitation, epithelial cell, embryonic kidney cell line, PMID 24461064
RNF31 (HOIP) physically associates with CYLD (physical association). coimmunoprecipitation, fibroblast, embryonic fibroblast cell line, PMID 24461064
RNF31 (HOIP) physically associates with FAM105B (OTULIN) (physical association). coimmunoprecipitation, epithelial cell, embryonic kidney cell line, PMID 24461064
RNF31 (HOIP) physically associates with FAM105B (OTULIN) (physical association). coimmunoprecipitation, fibroblast, embryonic fibroblast cell line, PMID 24461064
RNF31 (HOIP) physically associates with VCP (physical association). coimmunoprecipitation, epithelial cell, embryonic kidney cell line, PMID 24461064
RNF31 physically associates with SMAD3 (physical association). coimmunoprecipitation, epithelial cell, embryonic kidney cell line, PMID 21988832